EC 3.5.1.114: N-acyl-aromatic-L-amino acid amidohydrolase (BRENDA)
Synonyms: AA3, AAIII, Acy3, aminoacylase 3, aminoacylase III

Newman, D.; Abuladze, N.; Scholz, K.; Dekant, W.; Tsuprun, V.; Ryazantsev, S.; Bondar, G.; Sassani, P.; Kurtz, I.; Pushkin, A. Specificity of aminoacylase III-mediated deacetylation of mercapturic acids (2007), Drug Metab. Dispos., 35, 43-50.
Organisms: Mus musculus
Substrates and products: no activity with N-acetyl-L-cysteine, N-acetyl-L-aspartic acid and Nepsilon-acetyl-L-lysine; N-acetyl-L-histidine + H2O -> acetate + L-histidine; N-acetyl-L-lysine + H2O -> acetate + L-lysine; N-acetyl-L-phenylalanine + H2O -> acetate + L-phenylalanine; N-acetyl-L-tryptophan + H2O -> acetate + L-tryptophan; N-acetyl-L-tyrosine + H2O -> acetate + L-tyrosine; N-acetyl-S-(1,1,2,2-tetrafluoroethyl)-L-cysteine + H2O -> acetate + S-(1,1,2,2-tetrafluoroethyl)-L-cysteine; N-acetyl-S-(1,2,2-trichlorovinyl)-L-cysteine + H2O -> acetate + S-(1,2,2-trichlorovinyl)-L-cysteine; N-acetyl-S-(1,2,3,4,4-pentachlorobutadienyl)-L-cysteine + H2O -> acetate + S-(1,2,3,4,4-pentachlorobutadienyl)-L-cysteine (good substrate); N-acetyl-S-(1,2-dichlorovinyl)-L-cysteine + H2O -> acetate + S-(1,2-dichlorovinyl)-L-cysteine; N-acetyl-S-(2,2-dichloro-1,1-difluoroethyl)-L-cysteine + H2O -> acetate + S-(2,2-dichloro-1,1-difluoroethyl)-L-cysteine; N-acetyl-S-(2,2-dichlorovinyl)-L-cysteine + H2O -> acetate + S-(2,2-dichlorovinyl)-L-cysteine (good substrate); N-acetyl-S-(2,2-difluoro-1,1-dichloroethyl)-L-cysteine + H2O -> acetate + S-(2,2-difluoro-1,1-dichloroethyl)-L-cysteine; N-acetyl-S-(2-chloro-1,1,2-trifluoroethyl)-L-cysteine + H2O -> acetate + S-(2-chloro-1,1,2-trifluoroethyl)-L-cysteine; N-acetyl-S-(2-chlorobenzyl)-L-cysteine + H2O -> acetate + S-(2-chlorobenzyl)-L-cysteine; N-acetyl-S-(2-fluorobenzyl)-L-cysteine + H2O -> acetate + S-(2-fluorobenzyl)-L-cysteine; N-acetyl-S-(3-fluorobenzyl)-L-cysteine + H2O -> acetate + S-(3-fluorobenzyl)-L-cysteine; N-acetyl-S-(4-bromobenzyl)-L-cysteine + H2O -> acetate + S-(4-bromobenzyl)-L-cysteine (good substrate); N-acetyl-S-(4-chlorobenzyl)-L-cysteine + H2O -> acetate + S-(4-chlorobenzyl)-L-cysteine (good substrate); N-acetyl-S-(4-methoxybenzyl)-L-cysteine + H2O -> acetate + S-(4-methoxybenzyl)-L-cysteine; N-acetyl-S-benzyl-L-cysteine + H2O -> acetate + S-benzyl-L-cysteine
Metals and ions: enzyme does not require metal ions
KM: 0.25 mM for N-acetyl-S-(1,1,2,2-tetrafluoroethyl)-L-cysteine (pH 7.5, 37°C); 0.28 mM for N-acetyl-S-(2-chloro-1,1,2-trifluoroethyl)-L-cysteine (pH 7.5, 37°C); 0.3 mM for N-acetyl-S-(4-chlorobenzyl)-L-cysteine (pH 7.5, 37°C); 0.3 mM for N-acetyl-S-(2,2-difluoro-1,1-dichloroethyl)-L-cysteine (pH 7.5, 37°C); 0.4 mM for N-acetyl-S-(2,2-dichlorovinyl)-L-cysteine (pH 7.5, 37°C); 0.5 mM for N-acetyl-S-(4-bromobenzyl)-L-cysteine (pH 7.5, 37°C); 0.6 mM for N-acetyl-S-(3-fluorobenzyl)-L-cysteine (pH 7.5, 37°C); 0.8 mM for N-acetyl-S-(4-methoxybenzyl)-L-cysteine (pH 7.5, 37°C); 0.9 mM for N-acetyl-S-(1,2-dichlorovinyl)-L-cysteine (pH 7.5, 37°C); 1 mM for N-acetyl-S-(1,2,3,4,4-pentachlorobutadienyl)-L-cysteine (pH 7.5, 37°C); 1.1 mM for N-acetyl-S-benzyl-L-cysteine (pH 7.5, 37°C); 1.2 mM for N-acetyl-L-tryptophan (pH 7.5, 37°C); 1.2 mM for N-acetyl-S-(1,2,2-trichlorovinyl)-L-cysteine (pH 7.5, 37°C); 1.3 mM for N-acetyl-L-lysine (pH 7.5, 37°C); 1.3 mM for N-acetyl-S-(2-fluorobenzyl)-L-cysteine (pH 7.5, 37°C); 1.4 mM for N-acetyl-L-tyrosine (pH 7.5, 37°C); 1.45 mM for N-acetyl-S-(2-chlorobenzyl)-L-cysteine (pH 7.5, 37°C); 1.6 mM for N-acetyl-L-phenylalanine (pH 7.5, 37°C); 1.8 mM for N-acetyl-L-histidine (pH 7.5, 37°C); 5.3 mM for N-acetyl-S-(2,2-dichloro-1,1-difluoroethyl)-L-cysteine (pH 7.5, 37°C)
Function: physiological function (the enzyme mediates deacetylation of the mercapturic acids derived from the metabolism of trichloroethylene in the proximal tubule cells, and this process is involved in their toxicity)
Subunits: tetramer
pH optimum: 7.5-7.7 (in 50 mM Na-phosphate buffer)
Temperature optimum: 40 °C
Names used: AAIII

Pushkin, A.; Carpenito, G.; Abuladze, N.; Newman, D.; Tsuprun, V.; Ryazantsev, S.; Motemoturu, S.; Sassani, P.; Solovieva, N.; Dukkipati, R.; Kurtz, I. Structural characterization, tissue distribution, and functional expression of murine aminoacylase III (2003), Am. J. Physiol. Cell Physiol., 286, C848-856.
Organisms: Mus musculus
Protein: Acy3 (Q91XE4)
Substrates and products: the enzyme uses as a substrate the N-acetylated L-aromatic amino acids tyrosine, phenylalanine, and tryptophan; N-acetyl-L-histidine + H2O -> acetate + L-histidine; N-acetyl-L-phenylalanine + H2O -> acetate + L-phenylalanine; N-acetyl-L-tyrosine + H2O -> acetate + L-tyrosine; N-acetyl-S-benzyl-L-cysteine + H2O -> acetate + S-benzyl-L-cysteine
KM: 1.1 mM for N-acetyl-S-benzyl-L-cysteine (pH 7.5, 37°C); 1.4 mM for N-acetyl-L-tyrosine (pH 7.5, 37°C); 1.6 mM for N-acetyl-L-phenylalanine (pH 7.5, 37°C); 1.8 mM for N-acetyl-L-histidine (pH 7.5, 37°C)
Function: physiological function (aminoacylase III contributes to the nephrotoxicity to cysteine S-conjugates)
Localisation: cytoplasm (predominant cytoplasmic localization of aminoacylase III)
Source tissue: brain (less expression); heart (less expression); kidney (the enzyme is expressed predominantly in kidney, localized predominantly to the apical domain of S1 proximal tubules and the cytoplasm of S2 and S3 proximal tubules. The data suggest that in kidney proximal tubules, aminoacylase III plays an important role in deacetylating mercapturic acids); liver (less expression); lung (less expression); small intestine (less expression); stomach (less expression); testis (less expression)
Post-translational modification: the enzyme has consensus sites for N-glycosylation (Asn70 and Asn117), tyrosine sulfation (Tyr88, Tyr165, and Tyr272), protein kinase C (Thr298), and casein kinase II (Thr83, Ser130, Ser160, Thr201, and Ser266) phosphorylation, and myristylation (Gly18, Gly19, Gly22, Gly27, and Gly185)
Subunits: tetramer (4 * 35000, the monomers of the enzyme are arranged with a fourfold rotational symmetry, SDS-PAGE); tetramer (4 * 35188, calculated from sequence)
Molecular weight: 35000 Da (4 * 35000, the monomers of the enzyme are arranged with a fourfold rotational symmetry, SDS-PAGE); 35188 Da (4 * 35188, calculated from sequence); 140000 Da (gel filtration)
pH optimum: 7.5 (substrate: N-acetyl-S-benzyl-L-cysteine); 7.6 (substrate: N-acetyl-L-histidine or N-acetyl-L-tyrosine); 7.7 (substrate: N-acetyl-L-phenylalanine)
Cloning: expressed in HEK-293T cells; expression in HEK-293 cells
Names used: Acy3; aminoacylase III

Tsirulnikov, K.; Abuladze, N.; Newman, D.; Ryazantsev, S.; Wolak, T.; Magilnick, N.; Koag, M.C.; Kurtz, I.; Pushkin, A. Mouse aminoacylase 3: a metalloenzyme activated by cobalt and nickel (2009), Biochim. Biophys. Acta, 1794, 1049-1057.
Organisms: Mus musculus
Protein: Acy3 (Q91XE4)
Substrates and products: N-acetyl-1,2-dichlorovinyl-L-cysteine + H2O -> acetate + 1,2-dichlorovinyl-L-cysteine; N-acetyl-L-tyrosine + H2O -> acetate + L-tyrosine
Metals and ions: Co2+ (Co2+ and to a lesser extent Ni2+ increases activity several times in comparison with intact wild type AA3. Co2+ drastically increases the rate of deacetylation of N-acetyl-1,2-dichlorovinyl-L-cysteine and significantly increased the toxicity of Ac-DCVC in the HEK293T cells expressing wt-AA3. Aminoacylase 3 is a metalloenzyme significantly activated by Co2+ and Ni2+. The Co2+ -activated enzyme contains about 1 cobalt atom per monomer and trace amounts of zinc and other metals indicating that cobalt completely replaces them from the enzyme); Mn2+, Fe2+, Cd2+, Mg2+, Ca2+, K+ and Na+ do not significantly alter activity; Ni2+ (Co2+ and to a lesser extent Ni2+ increases activity several times in comparison with intact wild type AA3. Co2+ drastically increases the rate of deacetylation of N-acetyl-1,2-dichlorovinyl-L-cysteine and significantly increased the toxicity of Ac-DCVC in the HEK293T cells expressing wt-AA3. Aminoacylase 3 is a metalloenzyme significantly activated by Co2+ and Ni2+); Zn2+ (Wild type mouse aminoacylase 3 expressed in Escherichia coli contains 0.35 zinc atoms per monomer)
KM: 0.18 mM for N-acetyl-L-tyrosine (pH 7.5, temperature not specified in the publication, activated by Co2+, mutant enzyme D114A); 0.22 mM for N-acetyl-L-tyrosine (pH 7.5, temperature not specified in the publication, activated by Co2+, mutant enzyme Y156A); 0.23 mM for N-acetyl-L-tyrosine (pH 7.5, temperature not specified in the publication, activated by Co2+, mutant enzyme Y287A); 0.23 mM for N-acetyl-L-tyrosine (pH 7.5, temperature not specified in the publication, without Co2+, mutant enzyme Y287A); 0.25 mM for N-acetyl-L-tyrosine (pH 7.5, temperature not specified in the publication, activated by Co2+, mutant enzyme E289A); 0.25 mM for N-acetyl-L-tyrosine (pH 7.5, temperature not specified in the publication, without Co2+, mutant enzyme D114A); 0.25 mM for N-acetyl-L-tyrosine (pH 7.5, temperature not specified in the publication, without Co2+, mutant enzyme E289A); 0.26 mM for N-acetyl-L-tyrosine (pH 7.5, temperature not specified in the publication, activated by Co2+, mutant enzyme K290A); 0.26 mM for N-acetyl-L-tyrosine (pH 7.5, temperature not specified in the publication, without Co2+, mutant enzyme R67D); 0.27 mM for N-acetyl-L-tyrosine (pH 7.5, temperature not specified in the publication, without Co2+, mutant enzyme K290A); 0.53 mM for N-acetyl-L-tyrosine (pH 7.5, temperature not specified in the publication, activated by Co2+, mutant enzyme R67D); 0.55 mM for N-acetyl-L-tyrosine (pH 7.5, temperature not specified in the publication, activated by Co2+, mutant enzyme D235R); 0.56 mM for N-acetyl-L-tyrosine (pH 7.5, temperature not specified in the publication, activated by Co2+, wild-type enzyme); 0.61 mM for N-acetyl-L-tyrosine (pH 7.5, temperature not specified in the publication, without Co2+, mutant enzyme E167R); 0.64 mM for N-acetyl-L-tyrosine (pH 7.5, temperature not specified in the publication, without Co2+, mutant enzyme E167A); 0.71 mM for N-acetyl-L-tyrosine (pH 7.5, temperature not specified in the publication, without Co2+, mutant enzyme R71A); 0.79 mM for N-acetyl-L-tyrosine (pH 7.5, temperature not specified in the publication, without Co2+, mutant enzyme Y156A); 0.83 mM for N-acetyl-L-tyrosine (pH 7.5, temperature not specified in the publication, activated by Co2+, mutant enzyme E167A); 1.11 mM for N-acetyl-1,2-dichlorovinyl-L-cysteine (pH 7.5, temperature not specified in the publication, without Co2+, mutant enzyme K290A); 1.3 mM for N-acetyl-L-tyrosine (pH 7.5, temperature not specified in the publication, activated by Co2+, mutant enzyme E167R); 1.3 mM for N-acetyl-L-tyrosine (pH 7.5, temperature not specified in the publication, without Co2+, mutant enzyme D235R); 1.3 mM for N-acetyl-L-tyrosine (pH 7.5, temperature not specified in the publication, without Co2+, wild-type enzyme); 2.02 mM for N-acetyl-L-tyrosine (pH 7.5, temperature not specified in the publication, activated by Co2+, mutant enzyme R71A); 2.46 mM for N-acetyl-1,2-dichlorovinyl-L-cysteine (pH 7.5, temperature not specified in the publication, without Co2+, mutant enzyme D114A); 2.48 mM for N-acetyl-1,2-dichlorovinyl-L-cysteine (pH 7.5, temperature not specified in the publication, without Co2+, mutant enzyme N70A); 2.8 mM for N-acetyl-L-tyrosine (pH 7.5, temperature not specified in the publication, without Co2+, mutant enzyme N70A); 2.83 mM for N-acetyl-L-tyrosine (pH 7.5, temperature not specified in the publication, activated by Co2+, mutant enzyme N70A); 3.02 mM for N-acetyl-1,2-dichlorovinyl-L-cysteine (pH 7.5, temperature not specified in the publication, activated by Co2+, wild-type enzyme); 3.4 mM for N-acetyl-1,2-dichlorovinyl-L-cysteine (pH 7.5, temperature not specified in the publication, without Co2+, mutant enzyme E289A); 3.49 mM for N-acetyl-1,2-dichlorovinyl-L-cysteine (pH 7.5, temperature not specified in the publication, activated by Co2+, mutant enzyme N70A); 3.71 mM for N-acetyl-L-tyrosine (pH 7.5, temperature not specified in the publication, activated by Co2+, mutant enzyme Y288A); 4.21 mM for N-acetyl-1,2-dichlorovinyl-L-cysteine (pH 7.5, temperature not specified in the publication, activated by Co2+, mutant enzyme Y287A)
KM: 4.51 mM for N-acetyl-1,2-dichlorovinyl-L-cysteine (pH 7.5, temperature not specified in the publication, without Co2+, wild-type enzyme); 5.14 mM for N-acetyl-1,2-dichlorovinyl-L-cysteine (pH 7.5, temperature not specified in the publication, activated by Co2+, mutant enzyme D114A); 5.2 mM for N-acetyl-L-tyrosine (pH 7.5, temperature not specified in the publication, without Co2+, mutant enzyme Y288A); 6.76 mM for N-acetyl-1,2-dichlorovinyl-L-cysteine (pH 7.5, temperature not specified in the publication, without Co2+, mutant enzyme Y288A); 7 mM for N-acetyl-1,2-dichlorovinyl-L-cysteine (pH 7.5, temperature not specified in the publication, without Co2+, mutant enzyme R71A); 11 mM for N-acetyl-1,2-dichlorovinyl-L-cysteine (pH 7.5, temperature not specified in the publication, activated by Co2+, mutant enzyme K290A); 11.03 mM for N-acetyl-1,2-dichlorovinyl-L-cysteine (pH 7.5, temperature not specified in the publication, activated by Co2+, mutant enzyme E289A); 12.4 mM for N-acetyl-1,2-dichlorovinyl-L-cysteine (pH 7.5, temperature not specified in the publication, activated by Co2+, mutant enzyme R71A); 13.61 mM for N-acetyl-1,2-dichlorovinyl-L-cysteine (pH 7.5, temperature not specified in the publication, without Co2+, mutant enzyme Y287A); 17.73 mM for N-acetyl-1,2-dichlorovinyl-L-cysteine (pH 7.5, temperature not specified in the publication, activated by Co2+, mutant enzyme Y288A)
Variants: D68A (inactive mutant enzyme); E177A (inactive mutant enzyme); E24A (inactive mutant enzyme); H116A (inactive mutant enzyme); H21A (inactive mutant enzyme); R63A (inactive mutant enzyme); Y287A (inactive mutant enzyme)
Cloning: expression in Escherichia coli
Names used: AA3

Hsieh, J.M.; Tsirulnikov, K.; Sawaya, M.R.; Magilnick, N.; Abuladze, N.; Kurtz, I.; Abramson, J.; Pushkin, A. Structures of aminoacylase 3 in complex with acetylated substrates (2010), Proc. Natl. Acad. Sci. USA, 107, 17962-17967.
Organisms: Mus musculus
Protein: Acy3 (Q91XE4)
Inhibitors (-): trichloroethylene is one of the most widespread environmental contaminants, which is metabolized to N-acetyl-S-1,2-dichlorovinyl-L-cysteine (NA-DCVC) before being excreted in the urine. Alternatively, NA-DCVC can be deacetylated by aminoacylase 3, an enzyme that is highly expressed in the kidney, liver, and brain. NA-DCVC deacetylation initiates the transformation into toxic products that ultimately causes acute renal failure. Aminoacylase 3 inhibition is therefore a target of interest to prevent TCE induced nephrotoxicity
Source tissue: brain; kidney; liver
Crystal structure: crystal structure of recombinant mouse AA3 (mAA3) in the presence of its acetate byproduct and two substrates: Nalpha-acetyl-L-tyrosine and N-acetyl-S-1,2-dichlorovinyl-L-cysteine
Cloning: expression in Escherichia coli
Names used: AA3

Tsirulnikov, K.; Abuladze, N.; Bragin, A.; Faull, K.; Cascio, D.; Damoiseaux, R.; Schibler, M.J.; Pushkin, A. Inhibition of aminoacylase 3 protects rat brain cortex neuronal cells from the toxicity of 4-hydroxy-2-nonenal mercapturate and 4-hydroxy-2-nonenal (2012), Toxicol. Appl. Pharmacol., 263, 303-314.
Organisms: Homo sapiens, Mus musculus, Rattus norvegicus, Rattus norvegicus Wistar
Protein: ACY3 (Q96HD9) [Homo sapiens]; Acy3 (Q91XE4) [Mus musculus]; Acy3 (Q5M876) [Rattus norvegicus, Rattus norvegicus Wistar]
Substrates and products: 4-hydroxy-2-nonenal mercapturate + H2O -> ? (substrate of aminoacylase 3, not aminoacylase 1, deacetylation) [Mus musculus, Rattus norvegicus, Homo sapiens, Rattus norvegicus Wistar]; acrolein mercapturate + H2O -> ? (substrate of aminoacylase 3, not aminoacylase 1, deacetylation) [Mus musculus, Rattus norvegicus, Homo sapiens, Rattus norvegicus Wistar]; N-acetyl-L-tyrosine + H2O -> acetate + L-tyrosine [Mus musculus]; N-acetyl-S-(1,2-dichlorovinyl)-L-cysteine + H2O -> acetate + S-(1,2-dichlorovinyl)-L-cysteine [Mus musculus]
Metals and ions: Co2+ (metalloenzyme, highly activating) [Mus musculus, Rattus norvegicus, Homo sapiens]
Inhibitors (-): 2-((E)-[(4H-1,2,4-triazol-4-yl)imino]methyl)-1-benzothiophene-3-ol [Rattus norvegicus]; 2-(4-ethoxyphenyl)-2-methylsuccinic acid [Homo sapiens, Mus musculus, Rattus norvegicus]; 2-([(3-fluoro-4-methoxyphenyl)methyl]sulfanyl)-1-methyl-1H-benzimidazole-5-sulfonamide [Rattus norvegicus]; 2-([2-chloro-4-(thiocyanato)phenyl]carbamoyl)benzoic acid [Rattus norvegicus]; 2-[(1,3-benzothiazol-2-yl)sulfanyl]ethan-1-amine [Rattus norvegicus]; clioquinol [Rattus norvegicus]; ebselen [Homo sapiens, Mus musculus, Rattus norvegicus]; Ibuprofen [Mus musculus]; the enzyme is a metalloenzyme that is inactivated by metal chelating compounds. Molecular docking, overview [Homo sapiens, Mus musculus, Rattus norvegicus]; N-(2,3,5-trichloro-4-oxocyclohexa-2,5-dien-1-ylidene)benzenesulfonamide [Rattus norvegicus]
IC50: 0.00000063 mM for 2-(4-ethoxyphenyl)-2-methylsuccinic acid (pH and temperature not specified in the publication) [Rattus norvegicus]; 0.0000032 mM for N-(2,3,5-trichloro-4-oxocyclohexa-2,5-dien-1-ylidene)benzenesulfonamide (pH and temperature not specified in the publication) [Rattus norvegicus]; 0.00004 mM for 2-([2-chloro-4-(thiocyanato)phenyl]carbamoyl)benzoic acid (pH and temperature not specified in the publication) [Rattus norvegicus]; 0.000079 mM for 2-([(3-fluoro-4-methoxyphenyl)methyl]sulfanyl)-1-methyl-1H-benzimidazole-5-sulfonamide (pH and temperature not specified in the publication) [Rattus norvegicus]; 0.0016 mM for 2-[(1,3-benzothiazol-2-yl)sulfanyl]ethan-1-amine (pH and temperature not specified in the publication) [Rattus norvegicus]; 0.0101 mM for clioquinol (pH and temperature not specified in the publication) [Rattus norvegicus]; 0.063 mM for 2-((E)-[(4H-1,2,4-triazol-4-yl)imino]methyl)-1-benzothiophene-3-ol (pH and temperature not specified in the publication) [Rattus norvegicus]; 10 mM for ebselen (pH and temperature not specified in the publication) [Rattus norvegicus]
KM: Michaelis-Menten kinetics [Mus musculus]; 0.2 mM for 4-hydroxy-2-nonenal mercapturate (pH and temperature not specified in the publication, absence of Co2+) [Mus musculus]; 0.3 mM for N-acetyl-L-tyrosine (pH and temperature not specified in the publication, presence of Co2+) [Mus musculus]; 0.45 mM for N-acetyl-L-tyrosine (pH and temperature not specified in the publication, absence of Co2+) [Mus musculus]; 0.53 mM for 4-hydroxy-2-nonenal mercapturate (pH and temperature not specified in the publication, presence of Co2+) [Mus musculus]; 0.56 mM for N-acetyl-S-(1,2-dichlorovinyl)-L-cysteine (pH and temperature not specified in the publication, presence of Co2+) [Mus musculus]; 0.71 mM for acrolein mercapturate (pH and temperature not specified in the publication, presence of Co2+) [Mus musculus]; 0.82 mM for acrolein mercapturate (pH and temperature not specified in the publication, absence of Co2+) [Mus musculus]; 1.3 mM for N-acetyl-S-(1,2-dichlorovinyl)-L-cysteine (pH and temperature not specified in the publication, absence of Co2+) [Mus musculus]
kcat: 0.13 s-1 for N-acetyl-S-(1,2-dichlorovinyl)-L-cysteine (pH and temperature not specified in the publication, absence of Co2+) [Mus musculus]; 0.27 s-1 for 4-hydroxy-2-nonenal mercapturate (pH and temperature not specified in the publication, absence of Co2+) [Mus musculus]; 0.28 s-1 for N-acetyl-L-tyrosine (pH and temperature not specified in the publication, absence of Co2+) [Mus musculus]; 0.4 s-1 for acrolein mercapturate (pH and temperature not specified in the publication, absence of Co2+) [Mus musculus]; 1.09 s-1 for N-acetyl-S-(1,2-dichlorovinyl)-L-cysteine (pH and temperature not specified in the publication, presence of Co2+) [Mus musculus]; 1.67 s-1 for 4-hydroxy-2-nonenal mercapturate (pH and temperature not specified in the publication, presence of Co2+) [Mus musculus]; 2.28 s-1 for N-acetyl-L-tyrosine (pH and temperature not specified in the publication, presence of Co2+) [Mus musculus]; 3.03 s-1 for acrolein mercapturate (pH and temperature not specified in the publication, presence of Co2+) [Mus musculus]
kcat/KM: 0.1 mM-1 s-1 for N-acetyl-S-(1,2-dichlorovinyl)-L-cysteine (pH and temperature not specified in the publication, absence of Co2+) [Mus musculus]; 0.49 mM-1 s-1 for acrolein mercapturate (pH and temperature not specified in the publication, absence of Co2+) [Mus musculus]; 0.62 mM-1 s-1 for N-acetyl-L-tyrosine (pH and temperature not specified in the publication, absence of Co2+) [Mus musculus]; 1.35 mM-1 s-1 for 4-hydroxy-2-nonenal mercapturate (pH and temperature not specified in the publication, absence of Co2+) [Mus musculus]; 1.93 mM-1 s-1 for N-acetyl-S-(1,2-dichlorovinyl)-L-cysteine (pH and temperature not specified in the publication, presence of Co2+) [Mus musculus]; 3.15 mM-1 s-1 for 4-hydroxy-2-nonenal mercapturate (pH and temperature not specified in the publication, presence of Co2+) [Mus musculus]; 4.27 mM-1 s-1 for acrolein mercapturate (pH and temperature not specified in the publication, presence of Co2+) [Mus musculus]; 7.6 mM-1 s-1 for N-acetyl-L-tyrosine (pH and temperature not specified in the publication, presence of Co2+) [Mus musculus]
Function: malfunction (aminoacylase 3 inhibition completely protects rat brain cortex neurons expressing the enzyme from the toxicity of 4-hydroxy-2-nonenal-mercapturate. 4-hydroxy-2-nonenal-cysteine is also neurotoxic and its toxicity is mostly prevented by a beta-lyase inhibitor, aminooxyacetate) [Mus musculus, Rattus norvegicus, Homo sapiens]; physiological function (the enzyme cleaves the conjugates 4-hydroxy-2-nonenal mercapturate and acrolein mercapturate formed by reaction with glutathione for detoxification in the GSH-conjugation pathway, overview. Aminoacylase 3 is involved in the neurotoxicity of the compounds 4-hydroxy-2-nonenal and acrolein) [Mus musculus, Rattus norvegicus, Homo sapiens]
Source tissue: blood vessel [Mus musculus, Rattus norvegicus, Homo sapiens]; brain cortex [Mus musculus, Rattus norvegicus, Homo sapiens]; hippocampus [Rattus norvegicus]; neuron [Rattus norvegicus, Homo sapiens]; neuron (mainly) [Mus musculus]; neuronal cell [Mus musculus, Homo sapiens]; neuronal cell (hippocampal) [Rattus norvegicus]
Cloning: recombinant expression of the enzyme in Escherichia coli [Mus musculus, Homo sapiens]
Purification: recombinant enzyme from Escherichia coli to homogeneity [Mus musculus, Homo sapiens]
Names used: AA3 [Mus musculus, Rattus norvegicus, Homo sapiens]; aminoacylase 3 [Mus musculus, Rattus norvegicus, Homo sapiens]

Tsirulnikov, K.; Abuladze, N.; Vahi, R.; Hasnain, H.; Phillips, M.; Ryan, C.; Atanasov, I.; Faull, K.; Kurtz, I.; Pushkin, A. Aminoacylase 3 binds to and cleaves the N-terminus of the hepatitis C virus core protein (2012), FEBS Lett., 586, 3799-3804.
Organisms: Mus musculus
Protein: Acy3 (Q91XE4)
Natural substrates and products: the enzyme directly binds to the hepatitis C virus core protein and also reveals a weak endopeptidase activity towards the N-terminus of hepatitis C virus core protein, interaction analysis of the enzyme with N-terminal peptides derived from hepatitis C virus core protein via surface plasmon resonance method, overview; Nalpha-acetylated peptide + H2O -> acetate + peptide (N-terminal peptides derived from hepatitis C virus core protein)
Metals and ions: Co2+ (required)
Function: physiological function (the enzyme mediates deacetylation of N-acetyl aromatic amino acids and mercapturic acids. Deacetylation of mercapturic acids of exo- and endobiotics are likely involved in their toxicity)
Localisation: cytoplasm (the enzyme associates with lipid droplets)
Source tissue: blood (lower expression level); brain (lower expression level); kidney (predominant expression); liver (lower expression level)
pH optimum: 7.5 (assay at)
Temperature optimum: 37 °C (assay at)
Cloning: recombinant expression of His6-tagged enzyme in Escherichia coli, recombinant expression of N-terminally Strep(II)-tagged enzyme
Purification: recombinant His6-tagged enzyme from Escherichia coli by nickel affinity chromatography
Names used: AA3; aminoacylase 3

Tsirulnikov, K.; Duarte, S.; Ray, A.; Datta, N.; Zarrinpar, A.; Hwang, L.; Faull, K.; Pushkin, A.; Kurtz, I. Aminoacylase 3 is a new potential marker and therapeutic target in hepatocellular carcinoma (2018), J. Cancer, 9, 1-12 .
Organisms: Homo sapiens
Protein: ACY3 (Q96HD9)
Natural substrates and products: N-acetyl-S-geranylgeranyl-L-cysteine + H2O -> 3-geranylgeranyl-L-cysteine + acetate (the 90000-100000 Da AA3 form (that is detected in most hepatocellular carcinoma cell lines but not in normal hepatocytes) is functionally active and together with the normal 35000 Da AA3 form mediates the deacetylation of N-acetylfarnesylcysteine and N-acetylgeranylgeranylcysteine); N-acetyl-S-[(2E,6E)-farnesyl]-L-cysteine + H2O -> S-[(2E,6E)-farnesyl]-L-cysteine + acetate (the 90000-100000 Da AA3 form (that is detected in most hepatocellular carcinoma cell lines but not in normal hepatocytes) is functionally active and together with the normal 35000 Da AA3 form mediates the deacetylation of N-acetylfarnesylcysteine and N-acetylgeranylgeranylcysteine)
Substrates and products: N-acetyl-S-geranylgeranyl-L-cysteine + H2O -> 3-geranylgeranyl-L-cysteine + acetate; N-acetyl-S-[(2E,6E)-farnesyl]-L-cysteine + H2O -> S-[(2E,6E)-farnesyl]-L-cysteine + acetate
Inhibitors (-): 2-phenyl-4H-1,3-benzothiazin-4-one; 2-[(3-fluoro-4-methoxybenzyl)sulfanyl]-1-methyl-1Hbenzimidazole-5-sulfonamide
KM: 0.025 mM for N-acetyl-S-[(2E,6E)-farnesyl]-L-cysteine (pH 7.5, 37°C); 0.14 mM for N-acetyl-S-geranylgeranyl-L-cysteine (pH 7.5, 37°C)
kcat: 2 s-1 for N-acetyl-S-[(2E,6E)-farnesyl]-L-cysteine (pH 7.5, 37°C); 7.2 s-1 for N-acetyl-S-geranylgeranyl-L-cysteine (pH 7.5, 37°C)
Expression: up-regulated (expression is significantly elevated in the livers of hepatocellular carcinoma patients and hepatocellular carcinoma cell lines)
Source tissue: hepatocyte (AA3 expression in the hepatocellular carcinoma cell lines is 5 to 20 times greater than in normal primary hepatocytes); hepatoma cell line (AA3 expression in the hepatocellular carcinoma cell lines is 5 to 20 times greater than in normal primary hepatocytes)
Subunits: monomer (1 * 35000, SDS-PAGE)
Molecular weight: 35000 Da (SDS-PAGE); 100000 Da (SDS-PAGE, the 90000-100000 Da band is detected in most hepatocellular carcinoma cell lines but not in normal hepatocytes)
pH optimum: 7.5 (assay at)
Temperature optimum: 37 °C (assay at)
Cloning: N-terminally 6His-tagged enzyme is expressed in Escherichia coli
Application: medicine (expression is significantly elevated in the livers of hepatocellular carcinoma patients and hepatocellular carcinoma cell lines. Treatment of HepG2 cells with AA3 inhibitors, and HepG2 and HuH7 with AA3 siRNA significantly decreases Ras membrane association and is toxic to these HCC cell lines. AA3 inhibition may be an effective approach in the therapy of hepatocellular carcinoma and elevated AA3 expression in hepatocellular carcinoma is potentially an important diagnostic marker)
Names used: AA3; aminoacylase 3